microRNA: hsa-miR-4524b-3p
Species: Homo sapiens
Database: miRTarBase
Content: experimentally tested microRNA to target interactions; genes are those of the organism named

Weak evidence from HITS-CLIP, PMID 19536157 (8):
- PTPRT (protein tyrosine phosphatase receptor type T)
- DEFB105A (defensin beta 105A)
- SERINC3 (serine incorporator 3)
- CES4A (carboxylesterase 4A)
- KIT (KIT proto-oncogene, receptor tyrosine kinase)
- DEFB105B (defensin beta 105B)
- GCK (glucokinase)
- NLN (neurolysin)

Weak evidence from HITS-CLIP, PMID 21572407 (2):
- MED29 (mediator complex subunit 29)
- TRPV2 (transient receptor potential cation channel subfamily V member 2)

Weak evidence from HITS-CLIP, PMID 23313552 (5):
LONRF3, SLX4IP, TOP2A, WDR83OS, ZNF581

Weak evidence from HITS-CLIP, PMID 23824327 (54):
- RANGAP1 (Ran GTPase activating protein 1)
- MINDY2 (MINDY lysine 48 deubiquitinase 2)
- VHL (von Hippel-Lindau tumor suppressor)
- GABRB1 (gamma-aminobutyric acid type A receptor subunit beta1)
- CD300E (CD300e molecule)
- PDF (peptide deformylase, mitochondrial)
- SLC38A7 (solute carrier family 38 member 7)
- ZNF274 (zinc finger protein 274)
- MYOZ2 (myozenin 2)
- NCKIPSD (NCK interacting protein with SH3 domain)
- LRRC57 (leucine rich repeat containing 57)
- TRUB2 (TruB pseudouridine synthase family member 2)
- ZSCAN22 (zinc finger and SCAN domain containing 22)
- POLR3K (RNA polymerase III subunit K)
- ADAT1 (adenosine deaminase tRNA specific 1)
- CYP2W1 (cytochrome P450 family 2 subfamily W member 1)
- ZYG11B (zyg-11 family member B, cell cycle regulator)
- SYNPO2L (synaptopodin 2 like)
- TSPAN14 (tetraspanin 14)
- ACSL6 (acyl-CoA synthetase long chain family member 6)
- GPKOW (G-patch domain and KOW motifs)
- EPB41L3 (erythrocyte membrane protein band 4.1 like 3)
- KIAA1549 (KIAA1549)
- DCAF10 (DDB1 and CUL4 associated factor 10)
- LIPG (lipase G, endothelial type)
- PLA2G7 (phospholipase A2 group VII)
- TMEM213 (transmembrane protein 213)
- SGPL1 (sphingosine-1-phosphate lyase 1)
- NDUFA9 (NADH:ubiquinone oxidoreductase subunit A9)
- LRIF1 (ligand dependent nuclear receptor interacting factor 1)
- RCAN1 (regulator of calcineurin 1)
- GTF2H3 (general transcription factor IIH subunit 3)
- ZNF74 (zinc finger protein 74)
- REL (REL proto-oncogene, NF-kB subunit)
- ATP5F1E (ATP synthase F1 subunit epsilon)
- RABL3 (RAB, member of RAS oncogene family like 3)
- MEAK7 (MTOR associated protein MEAK7)
- CTCFL (CCCTC-binding factor like)
- RNF14 (ring finger protein 14)
- RRP36 (ribosomal RNA processing 36)
- SCRG1 (stimulator of chondrogenesis 1)
- SEMA6B (semaphorin 6B)
- MLLT6 (MLLT6, PHD finger containing)
- COX19 (cytochrome c oxidase assembly factor COX19)
- CDKL1 (cyclin dependent kinase like 1)
- ATP1A2 (ATPase Na+/K+ transporting subunit alpha 2)
- APCDD1 (APC down-regulated 1)
- F2 (coagulation factor II, thrombin)
- CXCR2 (C-X-C motif chemokine receptor 2)
- BDP1 (BDP1 general transcription factor IIIB subunit)
- GTSE1 (G2 and S-phase expressed 1)
- MICA (MHC class I polypeptide-related sequence A)
- ZNF417 (zinc finger protein 417)
- PLXDC1 (plexin domain containing 1)

Weak evidence from HITS-CLIP, PMID 24906430 (2):
- MRRF (mitochondrial ribosome recycling factor)
- SPRY4 (sprouty RTK signaling antagonist 4)

Weak evidence from HITS-CLIP, PMID 27418678 (16):
- ACP3 (acid phosphatase 3)
- AGO1 (argonaute RISC component 1)
- GSKIP (GSK3B interacting protein)
- LONP2 (lon peptidase 2, peroxisomal)
- LRRC40 (leucine rich repeat containing 40)
- MAPK14 (mitogen-activated protein kinase 14)
- MLXIP (MLX interacting protein)
- NXPE3 (neurexophilin and PC-esterase domain family member 3)
- PPARGC1A (PPARG coactivator 1 alpha)
- RAD50 (RAD50 double strand break repair protein)
- SHISA2 (shisa family member 2)
- TEX22 (testis expressed 22)
- TIMM50 (translocase of inner mitochondrial membrane 50)
- TKFC (triokinase and FMN cyclase)
- TTC39B (tetratricopeptide repeat domain 39B)
- ZFP14 (ZFP14 zinc finger protein)

Weak evidence from PAR-CLIP, PMID 20371350 (13):
CHORDC1 KANSL1 LRRC3C LY6H NAP1L4 SLC30A1 SPTY2D1 TMED4 TMEM120B VAMP8 VAV2 ZBTB18 ZNF749

Weak evidence from PAR-CLIP, PMID 21572407 (2):
- AP1S1 (adaptor related protein complex 1 subunit sigma 1)
- TARBP2 (TARBP2 subunit of RISC loading complex)

Weak evidence from PAR-CLIP, PMID 22012620 (13):
ACOT9, CD1D, CEP57L1, CHRNB1, HCCS, METTL8, P2RX7, PDCL, PPIC, PRORP, PRR11, SEC14L5, SLC4A1

Weak evidence from PAR-CLIP, PMID 22100165 (5):
- COPRS (coordinator of PRMT5 and differentiation stimulator)
- HACD3 (3-hydroxyacyl-CoA dehydratase 3)
- SPART (spartin)
- AEN (apoptosis enhancing nuclease)
- ZNF554 (zinc finger protein 554)

Weak evidence from PAR-CLIP, PMID 22291592 (4):
- ELP3 (elongator acetyltransferase complex subunit 3)
- GJB2 (gap junction protein beta 2)
- ZNF736 (zinc finger protein 736)
- RTKN (rhotekin)

Weak evidence from PAR-CLIP, PMID 23446348 (15):
- ARHGDIA (Rho GDP dissociation inhibitor alpha)
- CNKSR3 (CNKSR family member 3)
- CSDC2 (cold shock domain containing C2)
- CTC1 (CST telomere replication complex component 1)
- FAM120AOS (family with sequence similarity 120 member A opposite strand)
- GIGYF1 (GRB10 interacting GYF protein 1)
- KCNMB1 (potassium calcium-activated channel subfamily M regulatory beta subunit 1)
- OARD1 (O-acyl-ADP-ribose deacylase 1)
- PER1 (period circadian regulator 1)
- PIGP (phosphatidylinositol glycan anchor biosynthesis class P)
- PLEKHS1 (pleckstrin homology domain containing S1)
- PNPLA3 (patatin like domain 3, 1-acylglycerol-3-phosphate O-acyltransferase)
- SF3B3 (splicing factor 3b subunit 3)
- ZMIZ2 (zinc finger MIZ-type containing 2)
- ZNF226 (zinc finger protein 226)

Weak evidence from PAR-CLIP, PMID 23592263 (47):
STK17B RNF126 DNLZ PCGF3 TIMM22 DPYSL5 URM1 ARMCX6 NACC2 TMEM109 ACADSB FBXO21 FOXRED2 ABT1 KLF6 SVOP RXRB AR NUP153 LCE1A CRTAP ZNF33A KNL1 RMI1 REG4
LDHA TSC22D2 CACNB1 HBP1 PAGR1 SACK1G FEM1A B4GALT5 AVL9 JOSD1 NEGR1 RIMOC1 SLC29A1 SFXN4 CHAC1 SYNJ2BP HIVEP3 IDH3A IFITM1 USB1 IFRD1 EMP1

Weak evidence from PAR-CLIP, PMID 23708386 (1):
IGF2BP1

Weak evidence from PAR-CLIP, PMID 24398324 (3):
SLC5A6 NCOA3 PGAM5

Weak evidence from PAR-CLIP, PMID 26701625 (26):
- PRAG1 (PEAK1 related, kinase-activating pseudokinase 1)
- NUDT8 (nudix hydrolase 8)
- RAB3A (RAB3A, member RAS oncogene family)
- RPS5 (ribosomal protein S5)
- USP22 (ubiquitin specific peptidase 22)
- MAZ (MYC associated zinc finger protein)
- ALDH4A1 (aldehyde dehydrogenase 4 family member A1)
- FOXK1 (forkhead box K1)
- MEF2D (myocyte enhancer factor 2D)
- FSTL1 (follistatin like 1)
- CBL (Cbl proto-oncogene)
- SEC61A1 (SEC61 translocon subunit alpha 1)
- RAB43 (RAB43, member RAS oncogene family)
- PLXNB1 (plexin B1)
- DIAPH1 (diaphanous related formin 1)
- RUSF1 (RUS family member 1)
- ADGRL1 (adhesion G protein-coupled receptor L1)
- CHP1 (calcineurin like EF-hand protein 1)
- SREBF1 (sterol regulatory element binding transcription factor 1)
- TMEM51 (transmembrane protein 51)
- RALY (RALY heterogeneous nuclear ribonucleoprotein)
- E2F3 (E2F transcription factor 3)
- AP1B1 (adaptor related protein complex 1 subunit beta 1)
- CD44 (CD44 molecule (IN blood group))
- GNB1 (G protein subunit beta 1)
- SMC1A (structural maintenance of chromosomes 1A)

Weak evidence from PAR-CLIP, PMID 27292025 (18):
FAM184B, ZNF699, BCL2L11, SP140L, RPH3AL, PHIP, TBC1D15, ARSL, TMEM184B, GPR63, APOBEC3F, CPM, PRR5-ARHGAP8, ZNF207, NAA10, RPL41, RASGRP1, TMEM138
